A lipid-related gene of Danio rerio (LIPID MAPS Proteome Database).

Function: Negative regulator of the canonical Wnt signaling pathway involved in neuroectodermal patterning. Acts by specifically binding phosphatidylinositol 4,5-bisphosphate (PtdIns(4,5)P2), translocating to the cell membrane and interacting with key regulators of the canonical Wnt signaling pathway, such as components of the beta-catenin destruction complex (By similarity). {ECO:0000250}.
Similarity: Belongs to the Amer family. {ECO:0000305}.
Subcellular Location: Cell membrane {ECO:0000250}; Peripheral membrane protein {ECO:0000250}. Note=Translocates to the cell membrane following binding to PtdIns(4,5)P2. {ECO:0000250}.
GO function: phosphatidylinositol-4,5-bisphosphate binding (ISS)
GO process: ectoderm development (ISS); negative regulation of canonical Wnt signaling pathway (ISS); Wnt signaling pathway (IEA)
GO component: plasma membrane (ISS)
Domains: Uncharacterised protein family FAM123

This is amer2, APC membrane recruitment protein 2 (Danio rerio).